Syt15 (MGI:MGI:2442166)
Organism: Mus musculus
Type: Gene Ontology causal activity model

Other statements:
- Syt15 (located in membrane) [direct assay: PMID 12765241]